Atopaxar hydrobromide (USAN)
KEGG drug D09867

Properties:
Formula: C29H38FN3O5. HBr
Exact mass: 607.2057
Mol weight: 608.5395

Efficacy:
Platelet aggregation inhibitor, Coagulation factor II receptor (PAR1) antagonist

Targets:
F2R (PAR1)

Pathways of the targets:
Calcium signaling pathway (hsa04020)
Neuroactive ligand-receptor interaction (hsa04080)
Complement and coagulation cascades (hsa04610)

Classification:
Target-based classification of drugs > G Protein-coupled receptors > Rhodopsin family > Thrombin > F2R (PAR1)

Comment:
Treatment of cardiovascular disorders
Chemical structure group: DG01348

Cross-references:
CAS: 474550-69-1
PubChem: 124490601
ChEMBL: CHEMBL2105699
LigandBox: D09867
